Pathway figure: Polyphenol-mediated activation of apoptotic pathways in HCC
Paper: Dietary Polyphenols and Selected Nutraceuticals in Hepatocellular Carcinoma: Mechanistic Insights, Translational Evidence, and Clinical Prospects. Fareeha Arshad, et al. Nutrients. 2026 Jun;18(11). PMC13258480, F2
Text mining of the figure suggests these Homo sapiens genes: FAS, FADD, PTEN, BAX

Caption: Polyphenol-mediated activation of apoptotic pathways in HCC. The extrinsic pathway proceeds through death receptors (Fas/FasL, TNFR1, DR4/5) and FADD to activate caspase-8. The intrinsic pathway proceeds through Bax/Bak-mediated MOMP, cytochrome c release, Apaf-1 assembly, and caspase-9 activation. Both converge on caspase-3, which executes DNA fragmentation, apoptotic body formation, and cell shrinkage. Bcl-2, Bcl-xL, Mcl-1, and Survivin are anti-apoptotic resistance nodes targeted by the polyphenols shown. Upstream regulators p53, p21/p27, and PTEN/AKT modulate pathway sensitivity. Abbreviations: Apaf-1, apoptosis protease-activating factor 1; DR4/5, death receptors 4 and 5; FADD, Fas-associated death domain; MOMP, mitochondrial outer membrane permeabilization; TNFR1, tumour necrosis factor receptor 1. Badge key: Cur, Curcumin; Res, Resveratrol; Que, Quercetin; Lut, Luteolin; Bai, Baicalein; Nar, Naringenin; EGC, EGCG; Sil, Silymarin. Polyphenol badges are colour-coded as follows: orange, Cur (curcumin); red, Res (resveratrol); green, Que (quercetin); yellow, Lut (luteolin); teal, Bai (baicalein); light blue, Nar (naringenin); dark green, EGQ/EGC (EGCG); grey, Sil (silymarin/silibinin). The left panel depicts the extrinsic apoptotic pathway and the right panel the intrinsic mitochondrial apoptotic pathway
